Regulon: NOT3 regulon
Species: Saccharomyces cerevisiae S288c
Database: YEASTRACT+
Systematic name: YIL038C
Product: CCR4-NOT core subunit NOT3
Targets: 239 genes: 0 with DNA binding evidence, 239 with expression evidence, 0 with both
Sign: positive means that the factor raises the gene's expression

Microarray analysis - WT vs TF Deletion (indirect evidence; Reimand 2010, PMID 20385592). Strain BY4741; S288C; R1158. Condition: Standard YPD conditions Dataset ewxtracted from The Longhorn Array Database (LAD). Transcription factor gene deletion. Genes negatively regulated (174):
VPS15, SND3, YSA1, SWD3, GDT1, MET8, TSC10, SLM6, MAL32, RPS14A, PER1, MPH2, SOR2, THI13, HO, RTN2, MRX19, YDL177C, YDL172C, RPC53, RPP1B, MBP1, FYV1, REG1, LCB2,
RTR2, TMA64, MTC5, CCW22, CPR1, SAS4, RKM2, ASP1, SPT3, RPL12B, DYN2, ADA2, RIB3, FDC1, HXT13, CAN1, UTR5, HYP2, MCM3, VMA3, PRP22, BOI2, YER137C, CCA1, ADK2,
AGP3, SEC53, ACT1, MSH4, COG1, YGL188C, RPL1B, YGL132W, MET13, SEH1, SPC105, YGL069C, RPL30, RPL26B, YGR064W, YCH1, YHL008C, LAG1, CBR1, RPL2B, YJL211C, PRP21, ELO1, APL1, MDE1,
POL32, ANB1, RAD7, YJR056C, ADO1, COS9, CWP2, TMA19, AUR1, RQT4, GCN3, BET3, PRP16, SRL3, YLL020C, RPS0B, ERG3, RFU1, YLR230W, RCK2, RPS28B, MET17, SPO77, RPL26A, DIC1,
RPS22B, ELO3, CTF3, CCW14, YLR419W, HMG2, RPL6A, SML1, SUR7, YMD8, APT1, YMR057C, NAT4, PDS5, PKR1, RPS16A, SWP1, ATG16, ERG2, AAD14, RPL18B, MSB3, SEC21, PDR16, PSY2,
YNL146W, POL1, COX5A, LST8, YNR021W, MVD1, TRM112, YNR061C, PHM7, MAM3, YOR102W, AZF1, RIO1, GCY1, SMP3, SYC1, RPB8, MCP1, TIM18, HFI1, ATG41, RPL1A, TRE1, SSU1, MRX11,
YOP1, RPL43A, NHP6A, YPR092W, LEC1, YPR099C, RPL11A, ISR1, RPN7, RRP9, RHO1, DPM1, RPC82, QCR2, YPR202W, PTH2, HAP3, RRN6, YBR032W, RPS11B, TIP1, YPR137C-A, YPR158C-C, YBL101W-B

Microarray analysis - WT vs TF Deletion (indirect evidence; Reimand 2010, PMID 20385592). Strain BY4741; S288C; R1158. Condition: Standard YPD conditions Dataset ewxtracted from The Longhorn Array Database (LAD). Transcription factor gene deletion. Genes positively regulated (65):
ARA1, ISW1, GLK1, POL4, NPP1, BUD5, SED4, CDC39, YDL124W, CYK3, NDE2, CBS1, PRM7, EHD3, YPR1, ADE8, THI74, SMB1, DSE1, RTR1, TMT1, ISC10, SPT16, YGL108C, YGR127W,
LSB1, YGR137W, YGR290W, PAU13, SPS100, IKI1, CRG1, SPO22, RGI2, DOT5, MHO1, BUD4, AAD10, SRY1, COY1, MCR1, YKL102C, MDH1, YLR345W, YMR027W, HFD1, DDR48, YMR173W-A, GAD1, HOR7,
YNL266W, RIA1, YGP1, YOL153C, HAL9, TMC1, YOR062C, PTP2, CUB1, RGL1, SWI1, LSP1, FRT2, APN2, MRX18
